Uncoating of the HIV Virion

Organism: Homo sapiens
Source: Reactome R-HSA-162585; GO: uncoating of virus (GO:0019061)

HIV-1 uncoating is a poorly understood process. It likely involves a progressive and partial dissembly of matrix and capsid layers. While viral proteins like MA and Nef are thought to be involved, the primary cause seems to be the cytosolic pH and a simple dilution effect. Successful uncoating generates the viral reverse transcription complex, which comprises the diploid viral RNA genome, tRNALys primer, RT, IN, MA, nucleocapsid (NC), viral protein R (Vpr) and various host proteins; the reverse-transcription complex is thus liberated from the plasma membrane. It is believed that the transiting viral nucleoprotein complex associates with the elements of cytoskeleton like actin microfilaments.
References, PMID: 15700618, 12417576, 15502876, 12091904

Part of: Early Phase of HIV Life Cycle

Steps in order:

1. Disintegration of matrix layer
Equation: Viral core surrounded by Matrix layer => Encapsidated viral core + MA + myristoylated nef
Takes place in: cytosol
After fusion of the viral membrane with the target cell membrane, the viral core, which is surrounded by a layer of Matrix (p17) proteins, is exposed to the cytoplasm. Disintegration of the Matrix layer allows for the conical-shaped viral core to be fully released, and allow for viral capsid dissociation and eventually reverse transcription. Dissociation of the Matrix layer is not well characterized, but is believed to occur due to disruption of protein-protein interactions as a result of the conditions of the cytoplasm (including pH), which differ from that of the internal viral structure.
Where:
  Viral core surrounded by Matrix layer = complex of HIV-1 RNA homodimer, REV (P04618) protein, tRNA-Lysine3, Multimeric matrix layer, PPIA, Multimeric capsid coat, VIF (P69723) protein, VPU (P05919) protein, p6 protein, 2 IN (Integrase) (P04585) protein (gag-pol), RT, VPR, NC, PR (Protease) (P04585) protein (gag-pol), myristoylated nef
  HIV-1 RNA homodimer = complex of 2 HIV-1 RNA template (EMBL:AF033819)
  p6 protein = any of p6 (P04585) protein (gag-pol), p6 (P04591) protein (gag)
  RT = complex of Reverse transcriptase/ribonuclease H (gag-pol), p51 (RT) (gag-pol)
  NC = any of NC (P04591) protein (gag), NC (P04585) protein (gag-pol)
  myristoylated nef: with N-myristoylglycine at 1
  Encapsidated viral core = complex of HIV-1 RNA homodimer, REV (P04618) protein, tRNA-Lysine3, PPIA, Multimeric capsid coat, VIF (P69723) protein, VPU (P05919) protein, p6 protein, 2 IN (Integrase) (P04585) protein (gag-pol), RT, VPR, NC, MA, PR (Protease) (P04585) protein (gag-pol)
  MA = any of MA (P04591) protein (gag), MA (P04585) protein (gag-pol)
References, PMID: 11264352, 10881997
Follows, from another pathway: Fusion of viral membrane with host cell membrane (in Binding and entry of HIV virion)
Followed by: step 2

2. Disassembly of viral capsid
Equation: Encapsidated viral core => uncoated viral complex + Multimeric capsid coat
Takes place in: cytosol
The HIV capsid protein (p24) surrounds the viral genome and associated proteins to make up the viral core. Dissolution of the viral capsid allows for release of the viral RNA and other proteins such as Vpr into the cytoplasm, which will subsequently form the Reverse Transcription Complex. Dissolution of capsid proteins may be caused by interaction with cellular proteins, e.g. TRIM5, or may occur in a similar fashion to that of matrix dissolution; as a reaction to a change in pH. Indeed, studies observing capsid assembly and conformation show that this protein-protein interaction is heavily influenced by even small changes in pH (pH7.0 to 6.8).
Where:
  uncoated viral complex = complex of HIV-1 RNA homodimer, REV (P04618) protein, tRNA-Lysine3, PPIA, VIF (P69723) protein, VPU (P05919) protein, p6 protein, 2 IN (Integrase) (P04585) protein (gag-pol), RT, VPR, NC, MA, PR (Protease) (P04585) protein (gag-pol)
References, PMID: 11264352, 16292356, 10881997, 11423440
Leads on, in another pathway, to: Formation of RTC (Reverse Transcription Complex) (in Early Phase of HIV Life Cycle)

Participating genes (1): PPIA
Human immunodeficiency virus 1 genes: EMBL:AF033819
HIV-1 M:B_HXB2R genes: gag, gag-pol, nef, rev, vif, vpr, vpu